Organism: Homo sapiens
Category: Drug Action

Compounds and other labels in the diagram
Acetophenazine

Pathway: Acetophenazine Drug Metabolism Action Pathway (SMP0143487, PW145155)